Riboflavin metabolism in an organism that the file does not name
Subsystem of OptFlux repository model iCyh755, a genome-scale metabolic model of an organism that the file does not name. It holds 9 reactions and 5 genes.
The model file names no subsystems; reactions are grouped by the subsystem or pathway that their identifiers have in BiGG, VMH, KEGG or MetaCyc, so a group may be only a fragment of its pathway.

reaction | equation | compartment | EC | gene rule | PMID
rxn00300: GTP cyclohydrolase II | 3 H2O + GTP → H+ + PPi + Formate + 2,5-Diamino-6-(5'-phosphoribosylamino)-4-pyrimidineone | cytosol | 3.5.4.25 | Cyan8802_2677 | -
rxn02475: 2,5-Diamino-6-hydroxy-4-(5-phosphoribosylamino)-pyrimidine | H2O + H+ + 2,5-Diamino-6-(5'-phosphoribosylamino)-4-pyrimidineone → NH3 + 5-Amino-6--5-phosphoribosylaminouracil | cytosol | 3.5.4.26 | Cyan8802_1260 | -
rxn02474: 5-amino-6-(5-phosphoribitylamino)uracil:NADP+ 1'-oxidoreductase | H+ + NADPH + 5-Amino-6--5-phosphoribosylaminouracil → NADP + 5-Amino-6--5-phosphoribitylaminouracil | cytosol | 1.1.1.193 | Cyan8802_1260 | -
rxn05039: pyrimidine phosphatase | H2O + 5-Amino-6--5-phosphoribitylaminouracil → H+ + Phosphate + 4--1-D-Ribitylamino-5-aminouracil | cytosol | 3.1.3.- | - | -
rxn03080: 6,7-Dimethyl-8-(1-D-ribityl)lumazine:6,7-dimethyl-8-(1-D-ribityl) | 4--1-D-Ribitylamino-5-aminouracil + 3-4-dihydroxy-2-butanone4-phosphate → 2 H2O + H+ + Phosphate + 6-7-Dimethyl-8--1-D-ribityllumazine | cytosol | 2.5.1.9 | Cyan8802_3636 | -
rxn00048: Riboflavin synthase | 2 6-7-Dimethyl-8--1-D-ribityllumazine → Riboflavin + 4--1-D-Ribitylamino-5-aminouracil | cytosol | 2.5.1.9 | Cyan8802_1250 | -
rxn00392: ATP:riboflavin 5'-phosphotransferase | ATP + Riboflavin → ADP + FMN | cytosol | 2.7.1.26 | Cyan8802_2123 | -
rxn00122: ATP:FMN adenylyltransferase | H+ + ATP + FMN → PPi + FAD | cytosol | 2.7.7.2 | Cyan8802_2123 | -
rxn05040: 3,4-Dihydroxy-2-butanone 4-phosphate synthase | D-Ribulose5-phosphate → H+ + Formate + 3-4-dihydroxy-2-butanone4-phosphate | cytosol | 4.1.99.12 | Cyan8802_2677 | -